Relations of Homo sapiens RFX7 in Comparative Toxicogenomics Database, through Pathway Commons
Gene-to-gene relations here were derived automatically, often by joining two papers through a shared chemical. They need not mean that one gene acts on the other.

RFX7 has its expression controlled by NOG [PMID 27188386].
RFX7 has its state changed by AQP7 [PMID 11972053, 32406909]; AQP9 [PMID 11972053, 19341753, 32406909]; AS3MT [PMID 28537708, 32406909]; CTSL [PMID 23968587, 32406909]; GSTO1 [PMID 16930657, 32406909]; PNP [PMID 12928150, 19248796, 32406909]; SLCO1B1 [PMID 16479312, 32406909].
RFX7 is affected by 17beta-estradiol [PMID 22574217]; CGP 52608 [PMID 28238834]; FR900359 [PMID 37730182]; N(alpha)-methyl-L-tryptophan [PMID 31054353]; aflatoxin B1 [PMID 27153756]; aristolochic acid A [PMID 33212167]; arsenite(3-) [PMID 32406909]; atrazine [PMID 22378314]; benzo[a]pyrene [PMID 27901495]; benzo[a]pyrene diol epoxide I [PMID 19150397]; butan-1-ol [PMID 29432896]; butanal [PMID 26079696]; cadmium atom [PMID 35301059]; caffeine [PMID 35688186]; copper(II) sulfate [PMID 19549813]; cyclosporin A [PMID 20106945, 25562108]; dorsomorphin [PMID 27188386]; ethyl methanesulfonate [PMID 23649840]; formaldehyde [PMID 20655997, 23649840]; geldanamycin [PMID 26705709]; hydrogen peroxide [PMID 18951874]; methyl methanesulfonate [PMID 23649840]; methylmercury chloride [PMID 26272509]; potassium chromate [PMID 22714537]; quercetin [PMID 21632981].
RFX7 is affected by sunitinib [PMID 31533062]; testosterone [PMID 33359661]; theophylline [PMID 18951874]; thimerosal [PMID 27188386]; trichostatin A [PMID 26272509, 27188386, 28542535]; valproic acid [PMID 23179753, 24935251, 25979313, 27188386, 28001369]; vorinostat [PMID 27188386].
RFX7 is in a complex with G3BP1; RORA.